L-Glutamine Drug Metabolism Action Pathway (SMP0142605, PW144273)

Organism: Homo sapiens
Category: Drug Action

Compounds and other labels in the diagram
L-Glutamine